Organism: Homo sapiens
Source: GPCRdb, subfamily

Members (23):
1. ACKR1, ACKR2, ACKR3, ACKR4, CCR1, CCR10, CCR2, CCR3, CCR4, CCR5, CCR6, CCR7, CCR8, CCR9, CCRL2, CX3CR1, CXCR1, CXCR2, CXCR3, CXCR4, CXCR5, CXCR6, XCR1

Category: Chemokine receptors